Pathway: UMP biosynthesis via salvage pathway
Organism: Myxococcus xanthus (strain DK1622)

Class: Pyrimidine metabolism

Sub-pathway: UMP from uracil
Step 1 of 1: Uracil phosphoribosyltransferase, gene upp (MXAN_0124), UniProt Q1DG16, EC 2.4.2.9
  UMP + diphosphate = 5-phospho-alpha-D-ribose 1-diphosphate + uracil [RHEA:13017]
  Cofactors: Mg(2+)
  Regulation: Allosterically activated by GTP.
  Function: Catalyzes the conversion of uracil and 5-phospho-alpha-D-ribose 1-diphosphate (PRPP) to UMP and diphosphate.
  Evidence for the pathway: by sequence model
